# MYH9 mutation
KEGG variant 4627v1, Homo sapiens
Type: Loss of function
Gene: MYH9  myosin-9

Variations:
- mutations; OmimVar: 160775

Networks:
- Cytoskeleton in neurons (nt06541)
- IgSF CAM signaling (nt06546)

Diseases:
- MYH9-related disease (H00233)
- Deafness, autosomal dominant (H00604)

References:
- Asensio-Juarez G et al. Linking the Landscape of MYH9-Related Diseases to the Molecular Mechanisms that Control Non-Muscle Myosin II-A Function in Cells. Cells 9:cells9061458 (2020) doi:10.3390/cells9061458
